MNXR157540: Glycodeoxycholic acid 3-sulfate via bicarbonate countertransport

Reaction: Glycodeoxycholic acid 3-sulfate (MNXM1093009) [side 1] + hydrogencarbonate (MNXM1094693) [side 2] = Glycodeoxycholic acid 3-sulfate (MNXM1093009) [side 2] + hydrogencarbonate (MNXM1094693) [side 1]
Mass and charge balanced. Transport between compartments.
Compounds:
- Glycodeoxycholic acid 3-sulfate (MNXM1093009; biggM:gdca3s)
- hydrogencarbonate (MNXM1094693; chebi:17544), CHO3, charge -1, SMILES [H]OC(=O)[O-]

The same reaction in each source database:
- BiGG GDCA3St (Glycodeoxycholic acid 3-sulfate via bicarbonate countertransport): Bicarbonate [extracellular] + Glycodeoxycholic acid 3-sulfate [cytosol] = Bicarbonate [cytosol] + Glycodeoxycholic acid 3-sulfate [extracellular]
